npy4r (ZFIN:ZDB-GENE-980526-393)
Organism: Danio rerio
Type: Gene Ontology causal activity model

Annotated activities:
- npy4r has neuropeptide binding [direct assay: PMID 23508731]